C1S: pathway-derived functional interactions
Reactome functional interaction network. Organism: Homo sapiens.

C1S acts on [catalysis] C2, C4A, C4B.
C1S acts on and is acted on by [activation, catalysis, same complex, same reaction, shared input] C1QB.
C1S acts on and is acted on by [activation, catalysis, same complex, shared input] C1QA, C1QC.
C1S is acted on by [activation] CRP.
C1S is functionally linked, without direction, to [same complex, shared input] SERPING1.
C1S is functionally linked, without direction, to [same complex] C1R, IGHG1, IGHG2, IGHG3, IGHG4, IGHV, IGHV1-2, IGHV1-46, IGHV1-69, IGHV2-5, IGHV2-70, IGHV3-11, IGHV3-13, IGHV3-23, IGHV3-30, IGHV3-33, IGHV3-48, IGHV3-53, IGHV3-7, IGHV3-9, IGHV4-34, IGHV4-39, IGHV4-59, IGHV7-81, IGKC, IGKV1-12, IGKV1-16, IGKV1-17, IGKV1-33, IGKV1-39, IGKV1-5, IGKV1D-12, IGKV1D-16, IGKV2-29, IGKV2-30, IGKV2D-28, IGKV2D-30, IGKV2D-40, IGKV3-11, IGKV3-15, IGKV3-20, IGKV3D-20, IGKV4-1, IGKV5-2, IGLC1, IGLC2, IGLC3, IGLC6, IGLC7, IGLV, IGLV1-40, IGLV1-44, IGLV1-47, IGLV1-51, IGLV2-11, IGLV2-14, IGLV2-23, IGLV2-8, IGLV3-1, IGLV3-19, IGLV3-21, IGLV3-25, IGLV3-27, IGLV6-57, IGLV7-43, V1-11, V1-13, V1-16, V1-20, V1-3, V1-5, V1-7, V1-9, V2-11, V2-15, V2-17, V2-19, V2-8, V3-2, V3-3, V3-4, V4-1, V4-2, V4-6, V5-1, V5-4, V5-6.